Increased, fibroblast proliferation and myofibroblast differentiation
Key event 1500, AOP-Wiki

Level of organisation: Tissue
Upstream events: Increased, activation of T (T) helper (h) type 2 cells
Downstream events: Increase, Collagen accumulation
Taxa (evidence): mouse (high), human (moderate)
Life stages: Adult (high)
Sex: Male (high), Female

Part of:
- Substance interaction with the pulmonary resident cell membrane components leading to pulmonary fibrosis (AOP 173, as key event)

How it works:
Fibroblasts are non-hematopoietic, non-epithelial and non-endothelial cells. In steady state conditions, they are distributed throughout the mesenchyme. During the wound healing process, fibroblasts are rapidly recruited from mesenchymal cells or in case of exaggerated repair, and they can also be derived from fibrocytes in the bone marrow. They are not terminally differentiated. They synthesise structural proteins (fibrous collagen, elastin), adhesive proteins (laminin and fibronectins) and ground substance (glycosaminoglycans – hyaluronan and glycoproteins) proteins of the extracellular matrix (ECM) that provide structural support to tissue architecture and function. Fibroblasts play an important role in ECM maintenance and turnover, wound healing, inflammation and angiogenesis. They provide structural integrity to the newly formed wound. Fibroblasts with Alpha smooth muscle actin (α-SMA) expression are called myofibroblasts. It is thought that differentiating fibroblasts residing in the lung are the primary source of myofibroblast (CD45 Col I α-SMA) cells (Hashimoto et al., 2001; Serini and Gabbiani, 1999). Myofibroblasts can also originate from epithelial-mesenchymal transition (EMT) (Kim et al., 2006). The other sources of fibroblasts include fibrocytes that likely originate in the bone marrow and migrate to the site of injury upon cytokine signaling. Fibrocytes are capable of differentiating into fibroblasts or myofibroblasts, and comprise less than 1% of the circulating pool of leukocytes and express chemokines C-C motif chemokine receptor (CCR)2, C-X-C chemokine receptor (CXCR)4 and CCR7 in addition to a characteristic pattern of biomarkers, including collagen I and III, CD34, CD43 and CD45 (Abe et al., 2001; Bucala et al., 1994; Chesney et al., 1998). In bleomycin-induced lung fibrosis model, human CD34 CD45 collagen I CXCR4 cells (fibrocytes) are shown to migrate to the lungs in response to both bleomycin and C-X-C motif chemokine ligand (CXCL)12 (which is the only chemokine known to bind to CXCR4) (Phillips et al., 2004). Myofibroblasts exhibit features of both fibroblasts and smooth muscle cells. The myofibroblasts synthesise and deposit ECM components that eventually replace the provisional ECM. Because of their contractile properties, they play a major role in contraction and closure of the wound tissue. Apart from secreting ECM components, myofibroblasts also secrete proteolytic enzymes such as metalloproteinases and their inhibitors tissue inhibitor of metalloproteinases, which play a role in the final phase of the wound healing which is scar formation phase or tissue remodelling.
Literature evidence for its perturbation in the context of pulmonary fibrosis:
Idiopathic pulmonary fibrosis is characterised by progressive fibroblast and myofibroblast proliferation and excessive deposition of ECM (Kuhn and McDonald., 1991). High levels of α -SMA protein and increased number of α-SMA positive cells were observed in mouse lungs treated with multi-walled carbon nanotubes (MWCNTs) as early as day 1 post-exposure (Dong and Ma, 2016). Fibrotic lesions observed in mice treated with asbestos show proliferating fibroblasts and collagen deposition. The same study also demonstrated that bronchoalveolar lavage fluid supernatant derived from asbestos exposed lungs was sufficient to stimulate fibroblast proliferation in vitro (Lemaire et al., 1986). Fibrotic foci developed in rat lungs following exposure to bleomycin show α-SMA expressing myofibroblasts (Vyalov et al., 1993). Several in vitro studies have shown fibroblast proliferation following carbon nanotube treatment (Hussain et al., 2014; Wang et al., 2010a; Wang et al., 2010b).

How it is measured or detected:
Immunohistochemistry (routinely used and recommended):
Proliferation of fibroblasts and activation of myofibroblasts is normally detected using individual antibodies against vimentin, procollagen 1 and α-SMA, specific markers of fibroblasts and myofibroblasts (Zhang, 1994). It is recommended to use more than one marker to confirm the activation of fibroblasts. The species-specific antibodies for all the markers are commercially available and the technique works in both in vitro and in vivo models as well as in human specimens. Immunohistochemistry is performed using immunoperoxidase technique. Formalin fixed and paraffin embedded lung sections are sliced in 3-5µm thin slices and reacted with diluted H2O2 for 10 min to block the endogenous peroxidase activity. The slices are then incubated with appropriate dilutions of primary antibody against the individual markers followed by incubation with the secondary antibody that is biotinylated. The slices are incubated for additional 30 minutes for avidin-biotin amplification and reacted with substrate 3’3’ diaminobenzidine before visualising the cells under the light microscope. Although only semiquantitative, morphometric analysis of the lung slices can be conducted to quantify the total number of cells expressing the markers against the control lung sections where expression of specific markers is expected to be low or nil. For the morphometric analysis, using ocular grids, images of 20-25 non-overlapping squares (0.25 mm) from 2-3 random lung section are taken under 20x magnification. Minimum of three animals per treatment group are assessed. Some researchers include only those cells that are positive for both procollagen I and α-SMA markers.
The limitation of the technique is that the antibodies have to be of high quality and specific. Background noise due to non-specific reactions can yield false-positive results.
In vitro, expression of type-1 collagen, Thy-1 cell surface antigen (Thy-1), cyclooxygenase-2 (COX2) and caveolin-1 (CAV1) are used as markers of homogeneous population of fibroblasts. Increased expression of Transforming growth factor beta (TGF-β) and α-SMA is used as markers of differentiated myofibroblasts. Transcription factor SMAD family member 3 (Smad3) is the other marker measured in vitro to assess the fibroblast proliferation and differentiation. Several in vitro studies using lung epithelial cells (e.g. A549 cells) have shown that asbestos induces markers of EMT (Tamminen et al., 2012), which is mediated by the activation of TGF-β-p-Smad2 (Kim et al., 2006).
Hydrogels:
Hydrogels are water-swollen crosslinked polymer networks. They are used to mimic the original ECM. Hydrogels consist of collagen, fibrin, hyaluronic acid or synthetic materials such as polyacrylamide enriched with ECM proteins, etc. Hydrogels can be prepared to express inherent biological signals, mechanical properties (e.g., modulus) and biochemical properties (e.g., proteins) of the ECM. Fibroblasts are usually cultured in fibrin and type-1 collagen that represent the matrix of the wound healing. Thus, the well-constructed hydrogel can be used to assess cell proliferation, activation and matrix synthesis as reflective of fibroblast activation. For naturally derived hydrogen scaffolds, cells derived directly from animal or human tissues can be used (Smithmyer et al., 2014).
Fibroblast proliferation assay:
Several primary and immortalised fibroblast types can be used for the assay. Proliferation assays such as water-soluble tetrazolium salts (WST)-1 and propidium iodide staining of cells have been used to show dose-dependent increase in MWCNT-induced increase in fibroblast proliferation that is in alignment with in vivo mouse fibrogenic response (Azad et al., 2013; Vietti et al., 2013) to the same material.
Advanced co-culture models (myofibroblast differentiation):
Co-culture models that mimic the alveolar capillary membrane (such as those listed for Event 1496 & Event 1498) can be used to assess myofibroblast differentiation in response to pro-fibrotic stressors using immunofluorescent staining for α-SMA. More complex in vitro microfluidic lung-on-a-chip models (such as the one listed for Event 1497) can be used to assess myofibroblast differentiation in the same stead. These provide a more realistic exposure model as opposed to a submerged monoculture of fibroblasts, however they require a higher degree of technical skill and advanced fabrication which may not be suitable for all labs.

References:
1. Abe R, Donnelly SC, Peng T, Bucala R, Metz CN. Peripheral blood fibrocytes: differentiation pathway and migration to wound sites. J Immunol. 2001 Jun 15;166(12):7556-62. doi: 10.4049/jimmunol.166.12.7556.
2. Azad N, Iyer AK, Wang L, Liu Y, Lu Y, Rojanasakul Y. Reactive oxygen species-mediated p38 MAPK regulates carbon nanotube-induced fibrogenic and angiogenic responses. Nanotoxicology. 2013 Mar;7(2):157-68. doi: 10.3109/17435390.2011.647929.
3. Bucala R, Spiegel LA, Chesney J, Hogan M, Cerami A. Circulating fibrocytes define a new leukocyte subpopulation that mediates tissue repair. Mol Med. 1994 Nov;1(1):71-81.
4. Chesney J, Metz C, Stavitsky AB, Bacher M, Bucala R. Regulated production of type I collagen and inflammatory cytokines by peripheral blood fibrocytes. J Immunol. 1998 Jan 1;160(1):419-25.
5. Dong J, Ma Q. Myofibroblasts and lung fibrosis induced by carbon nanotube exposure. Part Fibre Toxicol. 2016 Nov 4;13(1):60. doi: 10.1186/s12989-016-0172-2.
6. Hashimoto S, Gon Y, Takeshita I, Maruoka S, Horie T. IL-4 and IL-13 induce myofibroblastic phenotype of human lung fibroblasts through c-Jun NH2-terminal kinase-dependent pathway. J Allergy Clin Immunol. 2001 Jun;107(6):1001-8. doi: 10.1067/mai.2001.114702.
7. Hussain S, Sangtian S, Anderson SM, Snyder RJ, Marshburn JD, Rice AB, Bonner JC, Garantziotis S. Inflammasome activation in airway epithelial cells after multi-walled carbon nanotube exposure mediates a profibrotic response in lung fibroblasts. Part Fibre Toxicol. 2014 Jun 10;11:28. doi: 10.1186/1743-8977-11-28.
8. Kim KK, Kugler MC, Wolters PJ, Robillard L, Galvez MG, Brumwell AN, Sheppard D, Chapman HA. Alveolar epithelial cell mesenchymal transition develops in vivo during pulmonary fibrosis and is regulated by the extracellular matrix. Proc Natl Acad Sci U S A. 2006 Aug 29;103(35):13180-5. doi: 10.1073/pnas.0605669103.
9. Kuhn C, McDonald JA. The roles of the myofibroblast in idiopathic pulmonary fibrosis. Ultrastructural and immunohistochemical features of sites of active extracellular matrix synthesis. Am J Pathol. 1991 May;138(5):1257-65.
10. Lemaire I, Beaudoin H, Massé S, Grondin C. Alveolar macrophage stimulation of lung fibroblast growth in asbestos-induced pulmonary fibrosis. Am J Pathol. 1986 Feb;122(2):205-11.
11. Phillips RJ, Burdick MD, Hong K, Lutz MA, Murray LA, Xue YY, Belperio JA, Keane MP, Strieter RM. Circulating fibrocytes traffic to the lungs in response to CXCL12 and mediate fibrosis. J Clin Invest. 2004 Aug;114(3):438-46. doi: 10.1172/JCI20997.
12. Serini G, Gabbiani G. Mechanisms of myofibroblast activity and phenotypic modulation. Exp Cell Res. 1999 Aug 1;250(2):273-83. doi: 10.1006/excr.1999.4543.
13. Smithmyer ME, Sawicki LA, Kloxin AM. Hydrogel scaffolds as in vitro models to study fibroblast activation in wound healing and disease. Biomater Sci. 2014 May 1;2(5):634-650. doi: 10.1039/C3BM60319A.
14. Tamminen JA, Myllärniemi M, Hyytiäinen M, Keski-Oja J, Koli K. Asbestos exposure induces alveolar epithelial cell plasticity through MAPK/Erk signaling. J Cell Biochem. 2012 Jul;113(7):2234-47. doi: 10.1002/jcb.24094.
15. Vietti G, Ibouraadaten S, Palmai-Pallag M, Yakoub Y, Bailly C, Fenoglio I, Marbaix E, Lison D, van den Brule S. Towards predicting the lung fibrogenic activity of nanomaterials: experimental validation of an in vitro fibroblast proliferation assay. Part Fibre Toxicol. 2013 Oct 10;10:52. doi: 10.1186/1743-8977-10-52.
16. Vyalov SL, Gabbiani G, Kapanci Y. Rat alveolar myofibroblasts acquire alpha-smooth muscle actin expression during bleomycin-induced pulmonary fibrosis. Am J Pathol. 1993 Dec;143(6):1754-65.
17. Wang L, Mercer RR, Rojanasakul Y, Qiu A, Lu Y, Scabilloni JF, Wu N, Castranova V. Direct fibrogenic effects of dispersed single-walled carbon nanotubes on human lung fibroblasts. J Toxicol Environ Health A. 2010a;73(5):410-22. doi: 10.1080/15287390903486550.
18. Wang X, Xia T, Ntim SA, Ji Z, George S, Meng H, Zhang H, Castranova V, Mitra S, Nel AE. Quantitative techniques for assessing and controlling the dispersion and biological effects of multiwalled carbon nanotubes in mammalian tissue culture cells. ACS Nano. 2010b Dec 28;4(12):7241-52. doi: 10.1021/nn102112b.
19. Zhang K, Rekhter MD, Gordon D, Phan SH. Myofibroblasts and their role in lung collagen gene expression during pulmonary fibrosis. A combined immunohistochemical and in situ hybridization study. Am J Pathol. 1994 Jul;145(1):114-25.